Synergy between arsenic trioxide (ATO) and bortezomib in the treatment of acute promyelocytic leukemia
Evolving Chemotherapy Free Regimens for Acute Promyelocytic Leukemia. Uday Kulkarni, et al. Front Oncol. 2021;11:621566. PMC7947681, F1

Synergy between arsenic trioxide (ATO) and bortezomib in the treatment of acute promyelocytic leukemia. 1. There is a significant contribution of microenvironment mediated resistance to ATO at relapse (). 2. This resistance is mediated predominantly by the NF-kB pathway (). 3. Preclinical studies show a synergistic effect of bortezomib and ATO in overcoming ATO resistance (). 4. With the combination of ATO and bortezomib, the PML-RARA oncoprotein is cleared through a p62-dependent autophagy pathway (). 5. The mechanism of the synergy between ATO and bortezomib involved downregulation of the NF-kB pathway, increased unfolded protein response, and an increased generation of reactive oxygen species in the malignant cell (). 6. This work has been translated to a phase 2 clinical trial for relapsed APL wherein we have demonstrated that the combination of ATO, ATRA, and anthracycline with the addition of bortezomib is safe ().
